Curated lipid reactions of one Homo sapiens enzyme (SwissLipids):

- α-N-acetylneuraminyl-(2→3)-β-D-galactosyl-(1→4)-β-D-glucosyl-(1↔1)-ceramide + UDP-N-acetyl-alpha-D-galactosamine => Ganglioside GM2 + H+ + UDP [RHEA:43269]
- UDP-N-acetyl-alpha-D-galactosamine + α-N-acetylneuraminyl-(2→8)-α-N-acetylneuraminyl-(2→3)-β-D-galactosyl-(1→4)-β-D-glucosyl-(1↔1)-ceramide => N-acetyl-β-D-galactosaminyl-(1→4)-[α-N-acetylneuraminyl-(2→8)-α-N-acetylneuraminyl-(2→3)]-β-D-galactosyl-(1→4)-β-D-glucosyl-(1↔1)-ceramide + UDP + H+ [RHEA:43273]
- UDP-N-acetyl-alpha-D-galactosamine + Ganglioside GM3 (d18:1) => UDP + Ganglioside GM2 (d18:1) + H+ [RHEA:12589]
- Ganglioside GD3 (d18:1) + UDP-N-acetyl-alpha-D-galactosamine => UDP + H+ + Ganglioside GD2 (d18:1) [RHEA:41817]

The entry described above is B4GALNT1 (Beta-1,4 N-acetylgalactosaminyltransferase 1, Q00973), Homo sapiens.